Variant: EWSR1-WT1 fusion
KEGG variant 7490v1, Homo sapiens
Type: 
Gene: WT1  Wilms tumor protein isoform P

Variations
* translocation t(11;22)(p13;q12); COSF: 187 192 189

Networks
* Transcription (cancer) (nt06240)

Diseases
* Desmoplastic small round cell tumor (H01985)

References
* Helman LJ and Meltzer P. Mechanisms of sarcoma development. Nat Rev Cancer 3:685-94 (2003) doi:10.1038/nrc1168
* Thway K. Pathology of soft tissue sarcomas. Clin Oncol (R Coll Radiol) 21:695-705 (2009) doi:10.1016/j.clon.2009.07.016
